ARC-L complex

Organism: Homo sapiens

Subunits
Cyclin-C (CCNC, UniProt P24863). Component of the Mediator complex, a coactivator involved in regulated gene transcription of nearly all RNA polymerase II-dependent genes. Mediator functions as a bridge to convey information from gene-specific regulatory proteins to the basal RNA polymerase II transcription machinery. Mediator is recruited to promoters by direct interactions with regulatory proteins and serves as a scaffold for the assembly of a functional preinitiation complex with RNA polymerase II and the general transcription factors. Binds to and activates cyclin-dependent kinase CDK8 that phosphorylates the CTD (C-terminal domain) of the large subunit of RNA polymerase II (RNAp II), which may inhibit the formation of a transcription initiation complex.
Cell division protein kinase 8 (CDK8, UniProt P49336), EC 2.7.11.22; 2.7.11.23. Component of the Mediator complex, a coactivator involved in regulated gene transcription of nearly all RNA polymerase II-dependent genes. Mediator functions as a bridge to convey information from gene-specific regulatory proteins to the basal RNA polymerase II transcription machinery. Mediator is recruited to promoters by direct interactions with regulatory proteins and serves as a scaffold for the assembly of a functional preinitiation complex with RNA polymerase II and the general transcription factors. Phosphorylates the CTD (C-terminal domain) of the large subunit of RNA polymerase II (RNAp II), which may inhibit the formation of a transcription initiation complex. Phosphorylates CCNH leading to down-regulation of the TFIIH complex and transcriptional repression. Recruited through interaction with MAML1 to hyperphosphorylate the intracellular domain of NOTCH, leading to its degradation
Mediator of RNA polymerase II transcription subunit 1 (MED1, UniProt Q15648). Component of the Mediator complex, a coactivator involved in the regulated transcription of nearly all RNA polymerase II-dependent genes. Mediator functions as a bridge to convey information from gene-specific regulatory proteins to the basal RNA polymerase II transcription machinery. Mediator is recruited to promoters by direct interactions with regulatory proteins and serves as a scaffold for the assembly of a functional preinitiation complex with RNA polymerase II and the general transcription factors.
Mediator of RNA polymerase II transcription subunit 12 (MED12, UniProt Q93074). Component of the Mediator complex, a coactivator involved in the regulated transcription of nearly all RNA polymerase II-dependent genes. Mediator functions as a bridge to convey information from gene-specific regulatory proteins to the basal RNA polymerase II transcription machinery. Mediator is recruited to promoters by direct interactions with regulatory proteins and serves as a scaffold for the assembly of a functional preinitiation complex with RNA polymerase II and the general transcription factors. This subunit may specifically regulate transcription of targets of the Wnt signaling pathway and SHH signaling pathway.
Mediator of RNA polymerase II transcription subunit 13 (MED13, UniProt Q9UHV7). Component of the Mediator complex, a coactivator involved in the regulated transcription of nearly all RNA polymerase II-dependent genes. Mediator functions as a bridge to convey information from gene-specific regulatory proteins to the basal RNA polymerase II transcription machinery. Mediator is recruited to promoters by direct interactions with regulatory proteins and serves as a scaffold for the assembly of a functional preinitiation complex with RNA polymerase II and the general transcription factors.
Mediator of RNA polymerase II transcription subunit 14 (MED14, UniProt O60244). Component of the Mediator complex, a coactivator involved in the regulated transcription of nearly all RNA polymerase II-dependent genes. Mediator functions as a bridge to convey information from gene-specific regulatory proteins to the basal RNA polymerase II transcription machinery. Mediator is recruited to promoters by direct interactions with regulatory proteins and serves as a scaffold for the assembly of a functional preinitiation complex with RNA polymerase II and the general transcription factors.
Mediator of RNA polymerase II transcription subunit 15 (MED15, UniProt Q96RN5). Component of the Mediator complex, a coactivator involved in the regulated transcription of nearly all RNA polymerase II-dependent genes. Mediator functions as a bridge to convey information from gene-specific regulatory proteins to the basal RNA polymerase II transcription machinery. Mediator is recruited to promoters by direct interactions with regulatory proteins and serves as a scaffold for the assembly of a functional preinitiation complex with RNA polymerase II and the general transcription factors. Required for cholesterol-dependent gene regulation. Positively regulates the Nodal signaling pathway.
Mediator of RNA polymerase II transcription subunit 17 (MED17, UniProt Q9NVC6). Component of the Mediator complex, a coactivator involved in the regulated transcription of nearly all RNA polymerase II-dependent genes. Mediator functions as a bridge to convey information from gene-specific regulatory proteins to the basal RNA polymerase II transcription machinery. Mediator is recruited to promoters by direct interactions with regulatory proteins and serves as a scaffold for the assembly of a functional preinitiation complex with RNA polymerase II and the general transcription factors.
Mediator of RNA polymerase II transcription subunit 21 (MED21, UniProt Q13503). Component of the Mediator complex, a coactivator involved in the regulated transcription of nearly all RNA polymerase II-dependent genes. Mediator functions as a bridge to convey information from gene-specific regulatory proteins to the basal RNA polymerase II transcription machinery. Mediator is recruited to promoters by direct interactions with regulatory proteins and serves as a scaffold for the assembly of a functional preinitiation complex with RNA polymerase II and the general transcription factors.
Mediator of RNA polymerase II transcription subunit 23 (MED23, UniProt Q9ULK4). Required for transcriptional activation subsequent to the assembly of the preinitiation complex (By similarity). Component of the Mediator complex, a coactivator involved in the regulated transcription of nearly all RNA polymerase II-dependent genes. Mediator functions as a bridge to convey information from gene-specific regulatory proteins to the basal RNA polymerase II transcription machinery. Mediator is recruited to promoters by direct interactions with regulatory proteins and serves as a scaffold for the assembly of a functional preinitiation complex with RNA polymerase II and the general transcription factors. Required for transcriptional activation by adenovirus E1A protein. Required for ELK1-dependent transcriptional activation in response to activated Ras signaling.
Mediator of RNA polymerase II transcription subunit 24 (MED24, UniProt O75448). Component of the Mediator complex, a coactivator involved in the regulated transcription of nearly all RNA polymerase II-dependent genes. Mediator functions as a bridge to convey information from gene-specific regulatory proteins to the basal RNA polymerase II transcription machinery. Mediator is recruited to promoters by direct interactions with regulatory proteins and serves as a scaffold for the assembly of a functional preinitiation complex with RNA polymerase II and the general transcription factors.
Mediator of RNA polymerase II transcription subunit 25 (MED25, UniProt Q71SY5). Component of the Mediator complex, a coactivator involved in the regulated transcription of nearly all RNA polymerase II-dependent genes. Mediator functions as a bridge to convey information from gene-specific regulatory proteins to the basal RNA polymerase II transcription machinery. Mediator is recruited to promoters by direct interactions with regulatory proteins and serves as a scaffold for the assembly of a functional preinitiation complex with RNA polymerase II and the general transcription factors. Required for RARA/RXRA-mediated transcription.
Mediator of RNA polymerase II transcription subunit 6 (MED6, UniProt O75586). Component of the Mediator complex, a coactivator involved in the regulated transcription of nearly all RNA polymerase II-dependent genes. Mediator functions as a bridge to convey information from gene-specific regulatory proteins to the basal RNA polymerase II transcription machinery. Mediator is recruited to promoters by direct interactions with regulatory proteins and serves as a scaffold for the assembly of a functional preinitiation complex with RNA polymerase II and the general transcription factors.
Mediator of RNA polymerase II transcription subunit 7 (MED7, UniProt O43513). Component of the Mediator complex, a coactivator involved in the regulated transcription of nearly all RNA polymerase II-dependent genes. Mediator functions as a bridge to convey information from gene-specific regulatory proteins to the basal RNA polymerase II transcription machinery. Mediator is recruited to promoters by direct interactions with regulatory proteins and serves as a scaffold for the assembly of a functional preinitiation complex with RNA polymerase II and the general transcription factors.